A drug

Efficacy
  Antiviral, Active immunization (hepatitis B)

Interactions
  Drug interaction

Name of this drug: Adsorbed hepatitis B vaccine (huGK-14 cell origin) (JAN)
KEGG drug D05324

Classification
  Anatomical Therapeutic Chemical (ATC) classification > J ANTIINFECTIVES FOR SYSTEMIC USE > J07 VACCINES > J07B VIRAL VACCINES > J07BC Hepatitis vaccines > J07BC01 Hepatitis B, purified antigen

Comment
  ATC code: J07BC01

Cross-references
  PubChem: 17398278
